# ARL2BP (ARF like GTPase 2 binding protein)

Organism: Homo sapiens
Source: CollecTRI2
Regulator class: transcription cofactor
Content: signed links from curated resources and from text mining of abstracts (ExTRI2); counts in brackets are statements of an increase or a decrease

Activated targets (2):
- ARL3 (ARF like GTPase 3): ExTRI2 (2 up, 0 down); PMID 33438581
- CASP3 (caspase 3): ExTRI2; PMID 27565721, 26694854

Repressed targets (4):
- RHOA (ras homolog family member A): ExTRI2 (1 up, 1 down); PMID 21833473
- RAC1 (Rac family small GTPase 1): ExTRI2 (0 up, 2 down); PMID 22745590
- PRKCA (protein kinase C alpha): ExTRI2; PMID 22532868
- ATM (ATM serine/threonine kinase): ExTRI2; PMID 33074587

Targets with no sign in the literature, given a positive sign by the database's default rules (8):
- ARL2 (ARF like GTPase 2): ExTRI2; PMID 18234692
- BCL2L11 (BCL2 like 11): ExTRI2; PMID 21333317
- CD40 (CD40 molecule): ExTRI2; PMID 23997984
- CXCL10 (C-X-C motif chemokine ligand 10): ExTRI2; PMID 36544484
- CXCL11 (C-X-C motif chemokine ligand 11): ExTRI2; PMID 36544484
- DAB2 (DAB adaptor protein 2): ExTRI2; PMID 32025216
- EBF1 (EBF transcription factor 1): ExTRI2; PMID 23997984
- PAX5 (paired box 5): ExTRI2; PMID 23997984
